A biochemical reaction

Equation
25-Hydroxycholesterol + [Reduced NADPH---hemoprotein reductase] + Oxygen <=> Cholest-5-ene-3beta,7alpha,25-triol + [Oxidized NADPH---hemoprotein reductase] + H2O

Compounds
H2O (C00001, H2O)
Oxygen (C00007, O2)
[Reduced NADPH---hemoprotein reductase] (C03024)
[Oxidized NADPH---hemoprotein reductase] (C03161)
25-Hydroxycholesterol (C15519, C27H46O2)
Cholest-5-ene-3beta,7alpha,25-triol (C15520, C27H46O3)

Substrate-product pairs
25-Hydroxycholesterol / Cholest-5-ene-3beta,7alpha,25-triol (RC00524)

Pathways
Primary bile acid biosynthesis (map00120)

Name of this reaction: cholest-5-ene-3beta,25-diol,[NADPH---hemoprotein reductase]:oxygen oxidoreductase (7alpha-hydroxylating)
KEGG reaction R07209

Enzymes
25/26-hydroxycholesterol 7alpha-hydroxylase (EC 1.14.14.29)

Orthologs
25/26-hydroxycholesterol 7alpha-hydroxylase (CYP7B, K07430): human CYP7B1

Cross-references
RHEA: 24311
